Applications of Metabolomics to Study Cancer Metabolism
Applications of Metabolomics to Study Cancer Metabolism. Akash K. Kaushik, et al. Biochim Biophys Acta Rev Cancer. 2018 Aug;1870(1):2-14. PMC6193562, F4

Metabolic changes define many phenotypic aspects of genetically-determined diseases. These diseases generally originate with genomic mutations and are executed through changes in the transcriptome, proteome and metabolome. Recent work has emphasized the importance of signaling effects caused by perturbed metabolic states, resulting in changes in protein function, transcription, and other effects. Examples include post-translational protein modification or regulation of these modifications by 2-HG, Acetyl-CoA, and UDP-GlcNac, all of which can impact cell signaling. Other metabolites regulate epigenetic control of the transcriptome or promote further genomic alterations. Systems biology provides systematic techniques to interrogate the complex interaction of genes and proteins with metabolites. Broadly, high throughput data generated from multiple compartments can be integrated with metabolomics using three different approaches. Concordance analysis uses direct information from the transcript/protein expression of enzymes and levels of product and substrate of the reaction. As an example, high levels of glucose and glucose 6-phosphate (Glucose-6-P) correlate with elevated hexokinase 1 (HK1) expression. Pathway based enrichment analysis uses statistical tests, such as Fisher’s exact test, to determine the likelihood of observing alterations in groups of metabolites/genes associated with specific metabolic pathways. In the corresponding figure, node size represents the number of metabolites in a pathway, and enrichment score represents directionality of enriched pathways based on composite score of differential metabolites. Network based integration uses interaction information about genes, proteins and metabolites as well as stoichiometry information of reactomes to design networks to test enrichment of metabolic pathways using several mathematical models. In the figure, node size corresponds to number of metabolites in a pathway, and interaction between pathways and directionality of flux are represented by arrows of varying width.

Text mining of the figure suggests these Homo sapiens genes: HK1
